L-histidine biosynthesis in Exiguobacterium sp. (strain ATCC BAA-1283 / AT1b)

Class: Amino-acid biosynthesis

Sub-pathway: L-histidine from 5-phospho-alpha-D-ribose 1-diphosphate
Step 5 of 9: Imidazole glycerol phosphate synthase subunit HisF, gene hisF (EAT1b_0088), UniProt C4L176, EC 4.3.2.10
  5-[(5-phospho-1-deoxy-D-ribulos-1-ylimino)methylamino]-1-(5-phospho-beta-D-ribosyl)imidazole-4-carboxamide + L-glutamine = D-erythro-1-(imidazol-4-yl)glycerol 3-phosphate + 5-amino-1-(5-phospho-beta-D-ribosyl)imidazole-4-carboxamide + L-glutamate + H(+) [RHEA:24793]
  Location: Cytoplasm
  Evidence for the pathway: by sequence model
Step 6 of 9: Imidazoleglycerol-phosphate dehydratase, gene hisB (EAT1b_0085), UniProt C4L173, EC 4.2.1.19
  D-erythro-1-(imidazol-4-yl)glycerol 3-phosphate = 3-(imidazol-4-yl)-2-oxopropyl phosphate + H2O [RHEA:11040]
  Location: Cytoplasm
  Evidence for the pathway: by sequence model
